Organism: Mus musculus

Ligands in cell-cell communication lists:
Il3 (Interleukin-3): listed by Baccin 2020, CellTalkDB, ConnectomeDB2025; Interleukin; secreted ligand; curators' verdict: not expressed; PMID 1730686, 1777419, 1833064
Csf2 (Granulocyte-macrophage colony-stimulating factor): listed by Baccin 2020, OmniPath ligrecextra; stimulation; Cytokine; secreted ligand; curators' verdict: not expressed; PMID 8278375, 2828352, 18692472, 27396825, 7957082, 1702217, 10572088, 2645577, 10753826
Il5 (Interleukin-5): listed by Baccin 2020, OmniPath ligrecextra; stimulation; Interleukin; secreted ligand; curators' verdict: not expressed; PMID 1495999, 1833065, 7957082, 11748263
Csf3 (Granulocyte colony-stimulating factor): listed by OmniPath ligrecextra; stimulation

Receptor: Csf2rb2
Protein name: Interleukin-3 receptor class 2 subunit beta